Angptl2: innate immunity interactions
Curated in InnateDB. Organism: Mus musculus.

Angptl2 physically interacts with Stat3 (physical interaction; Angptl2 dna). chromatin immunoprecipitation assays, fibroblast, embryonic fibroblast cell line, PMID 18065416